Pathway: terpenoid biosynthesis
Organism: Fusarium mangiferae (Mango malformation disease fungus)

Class: Secondary metabolite biosynthesis

Member: (1R,4R,5S)-(-)-guaia-6,10(14)-diene synthase, gene FMAN_14887, UniProt A0A1L7U8F2, EC 4.2.3.165
  (2E,6E)-farnesyl diphosphate = (1R,4R,5S)-(-)-guaia-6,10(14)-diene + diphosphate [RHEA:53668] PMID:27294564
  Cofactors: Mg(2+)
  Function: Catalyzes the conversion of (2E,6E)-farnesyl diphosphate (FPP) to yield the bicyclic sesquiterpene guaia-6,10(14)-diene via a 1,10-cyclization, which requires the abstraction of the pyrophosphate from FPP to yield the (E,E)-germacradienyl cation. The only accepted substrate is farnesyl diphosphate (FPP).
  Evidence for the pathway: curator inference
